MNXR160947: Phospholipase A2 (22:6(4Z,7Z,10Z,13Z,16Z,19Z)/20:5(5Z,8Z,11Z,14Z,17Z)) (phosphatidylethanolamine)

Reaction: 1-22:6(4Z,7Z,10Z,13Z,16Z,19Z)-2-lysophosphatidylethanolamine + (5Z,8Z,11Z,14Z,17Z)-eicosapentaenoate = Phosphatidylethanolamine(22:6(4Z,7Z,10Z,13Z,16Z,19Z)/20:5(5Z,8Z,11Z,14Z,17Z)) + H2O
Not balanced or not checked.

The same reaction in each source database:
- BiGG PLA2PE_DHA_EPA_c (Phospholipase A2 (22:6(4Z,7Z,10Z,13Z,16Z,19Z)/20:5(5Z,8Z,11Z,14Z,17Z)) (phosphatidylethanolamine)): H+ + Timnodonic acid C20:5, n-3 + 1-22:6(4Z,7Z,10Z,13Z,16Z,19Z)-2-lysophosphatidylethanolamine = H2O H2O + Phosphatidylethanolamine(22:6(4Z,7Z,10Z,13Z,16Z,19Z)/20:5(5Z,8Z,11Z,14Z,17Z))
